Pathway figure: Abnormal synaptic plasticity and impaired cognition in schizophrenia
Paper: Abnormal synaptic plasticity and impaired cognition in schizophrenia. Xiu-Lin Wu, et al. World J Psychiatry. 2022 Apr 19;12(4):541-557. PMC9048451, F2
Automatic matches of the figure's words to Homo sapiens gene names (unchecked): TH, DDC, HTR4, GLS
Automatic matches of the figure's words to Mus musculus gene names (unchecked): Th, Ddc, di, Htr4, Gls, Ltp

Caption: Neurotransmission in dopaminergic, serotonergic, and glutamatergic neurons. Each pathway step is supplemented with associated genes according to KEGG. A: Dopaminergic pathway. Dopamine is synthesized from tyrosine through two steps: (1) Tyrosine hydroxylase catalyzes the tyrosine to L-DOPA by hydroxylation; and (2) L-DOPA converts to dopamine by DOPA decarboxylase (DDC). Dopamine can be stored into synaptic vesicles by the vesicular monoamine transporters and release to the synaptic cleft. Dopamine as a neurotransmitter, can directly bind to its receptor to activate downstream signaling cascades and influence cell survival, synaptic plasticity, and gene transcription. Besides, dopamine also can be transported back to the presynaptic membrane by the DAT and eliminated. DRD2, an auto-receptor, can inhibit the release of dopamine in the presynaptic membrane; B: Serotoninergic (5-HTergic) pathway. The synthesis of 5-HT needs two enzymes: Tryptophan hydroxylase and DDC. After synthesizing, 5-HT can be transported into synaptic vesicles and release to the synaptic cleft. Some of the 5-HT directly binds to its receptors (e.g., HTR1A, HTR1B, HTR2A, HTR4, and HTR6), activates downstream signaling pathway to activate ion channels, and influences synaptic plasticity and gene expressions, and others are re-uptaken into the presynaptic membrane by the serotonin transporter; C: Glutamatergic pathway. Glutamate is converted from glutamine by phosphate-activated glutaminase in mitochondria and packaged into synaptic vesicles by vesicular glutamate transporters. Sequentially, the glutamate is released to the synaptic cleft and binds to the glutamate receptors, and then activates the downstream pathway or is repacked into presynaptic membrane by excitatory amino acid transporters. Signaling cascade activation might lead to the change of neural excitability and finally has effects on long-term potentiation or long-term depression. MAO: Monoamine oxidase; COMT: Catechol O-methyltransferase; 3-MT: 3-Methoxytyramine; HVA: Homovanillic acid; 5-HIAA: 5-Hydroxy indole acetic acid; EAATs: Excitatory amino acid transporters; 5-HT: Serotonin or 5-hydroxytryptamine; GPCR: G protein-coupled receptor; GLS: Glutaminase; NMDA: N-methyl-D-aspartate receptor; AMPA: α-Amino-3hydroxy-5methyl-4-isox-azolepropionic acid; mGluR: Metabotropic glutamate receptor; LTP: Long-term potentiation; LTD: Long-term depression.
